SFT2 (SGD:S000000198)
GO-CAM causal activity model. Organism: Saccharomyces cerevisiae S288C.

Annotated activities:
- SFT2 has no recorded biological process [no data found: GO_REF:0000015]
- SFT2 has no recorded molecular function [no data found: GO_REF:0000015]
Other statements:
- SFT2 (located in Golgi membrane) [direct assay: PMID 10406798]
- SFT2 (located in Golgi trans cisterna) [direct assay: PMID 7596416]